nicotinate degradation I

Organisms with evidence: Bordetella bronchiseptica RB50, Pseudomonas fluorescens, Pseudomonas fluorescens ATCC 23728, Pseudomonas fluorescens TN5, Pseudomonas putida, Pseudomonas putida KT2440, Pseudomonas putida N-9
Source: MetaCyc

Reactions in order:
1. nicotinate + H2O + 2 oxidized cytochrome => 6-hydroxynicotinate + 2 reduced cytochrome + 2 H+ (EC 1.17.2.1; NICOTINATE-DEHYDROGENASE-RXN)
   enzyme: nicotinate dehydrogenase [Pseudomonas putida], encoded by nicB (PP_3948) + nicA (PP_3947); cofactors: a [2Fe-2S] iron-sulfur cluster, cytidylyl molybdenum cofactor, a c-type cytochrome
   enzyme: nicotinate dehydrogenase, gene not recorded (protein nicotinate dehydrogenase (cytochrome)); inhibited by Ag+, N-ethylmaleimide, p-chloromercuribenzoate, Cu2+, Hg2+
2. 6-hydroxynicotinate + NADH + 2 H+ + oxygen => 2,5-dihydroxypyridine + NAD+ + CO2 + H2O (EC 1.14.13.114; RXN-7573)
   enzyme: 6-hydroxynicotinate 3-monooxygenase [Pseudomonas putida], encoded by nicC (PP_3944); cofactors: FAD
   enzyme: 6-hydroxynicotinate 3-monooxygenase, gene not recorded; cofactors: FAD; inhibited by silver sulfate(aq), Cu2+, 5,5'-dithio-bis-2-nitrobenzoate, p-chloromercuribenzoate, Hg2+, nicotinate (competitive)
3. 2,5-dihydroxypyridine + oxygen => H+ + N-formylmaleamate (EC 1.13.11.9; 1.13.11.9-RXN)
   enzyme: 2,5-dihydroxypyridine dioxygenase [Pseudomonas putida], encoded by nicX (PP_3945); cofactors: Fe2+
   enzyme: 2,5-dihydroxypyridine dioxygenase, gene not recorded (protein 2,5-dihydroxypyridine oxygenase subunit); activated by Fe2+; inhibited by N-ethylmaleimide, p-chloromercuribenzoate, cyanate, 2,2'-dipyridyl, hydrogen peroxide, o-phenanthroline, EDTA
   enzyme: 2,5-dihydroxypyridine 5,6-dioxygenase [Alcaligenes faecalis], encoded by picD (A0A1X9WE54); cofactors: Fe2+
   enzyme: 2,5-dihydroxypyridine dioxygenase [Pseudomonas putida], encoded by nicX (F8G0M1); activated by Fe2+
   enzyme: 2,5-dihydroxypyridine dioxygenase [Brucella rhizosphaerae SJY1], encoded by vppE (A0A075XFI4); cofactors: Fe2+
4. N-formylmaleamate + H2O => H+ + maleamate + formate (EC 3.5.1.106; RXN-11318)
   enzyme: N-formylmaleamate deformylase [Pseudomonas putida], encoded by nicD (PP_3943), nicD (F8G0M2)
   enzyme: N-formylmaleamate deformylase [Brucella rhizosphaerae SJY1], encoded by vppF (A0A075XAI2)
   enzyme: N-formylmaleamate deformylase [Alcaligenes faecalis], encoded by picE (A0A1X9WE55)
5. maleamate + H2O => maleate + ammonium (EC 3.5.1.107; RXN-646)
   enzyme: maleamate amidohydrolase [Brucella rhizosphaerae SJY1], encoded by vppG (A0A075X9G2)
   enzyme: maleamate amidohydrolase [Pseudomonas putida], encoded by nicF (F8G0M0), nicF (PP_3941)
   enzyme: maleamate amidohydrolase [Alcaligenes faecalis], encoded by picF (A0A1X9WE57)
6. maleate <=> fumarate (EC 5.2.1.1; MALEATE-ISOMERASE-RXN)
   enzyme: maleate isomerase [Brucella rhizosphaerae SJY1], encoded by vppH (A0A075X8S7)
   enzyme: maleate isomerase [Pseudomonas putida], encoded by maiA (F8G0M3)
   enzyme: maleate cis-trans isomerase [Pseudomonas putida], encoded by nicE (PP_3942)
   enzyme: maleate isomerase [Alcaligenes faecalis], encoded by picG (O24766)
   enzyme: maleate cis-trans isomerase, encoded by maiA (C3K9X5); inhibited by deoxycholate, bromoacetate

Genes (16): nicB, nicA, nicC, nicX, picD, vppE, nicD, vppF, picE, vppG, nicF, picF, vppH, maiA, nicE, picG

Identifier: PWY-722
Synonyms: maleamate pathway; nicotinate degradation
Pathway class: Nicotinate Degradation
Part of: superpathway of nicotinate degradation
Linked pathways: fumarate -> TCA cycle I (prokaryotic)
Expected taxonomic range: Pseudomonadota
References: PMID 13475371, 4455192, 5578917, 4664939, 13546162, 18678916, 8840783, 19118407

Summary:
Nicotinate (niacin, 3-pyridinecarboxylate) is a carboxylic derivative of pyridine that is found in nature as part of pyridine cofactors (e.g., NAD and NADP) and alkaloids (e.g., (S)-nicotine and anabasine). Nicotinate is an essential compound for those organisms that are not able to synthesize it, and is thus also called vitamin B3. In addition, nicotinate is also a carbon and nitrogen source for different bacteria and some fungi.

Microorganisms have multiple ways of degrading pyridine and its derivatives, and degradation of these compounds is relevant to both biological and industrial processes. The degradation of nicotinate by both aerobic and anaerobic organisms involves the initial formation of 6-hydroxynicotinate, but the pathways diverge after that. This pathway describes the degradation of nicotinate as performed by the aerobic bacteria Pseudomonas fluorescens and Pseudomonas putida.

The pathway was originally studied in several strains of Pseudomonas putida and Pseudomonas fluorescens, such as Pseudomonas fluorescens TN5 and Pseudomonas putida N-9 [PMID 13475371, 5578917]. The segment of the pathway beginning with 2,5-dihydroxypyridine has also been shown in two strains of Achromobacter sp. grown on 2-hydroxypyridine or 3-hydroxypyridine [PMID 4455192, 4664939].

A much more recent study of Pseudomonas putida KT2440 identified the genetic determinants of the pathway [PMID 18678916]. This study also found that the conversion of 2,5-dihydroxypyridine to maleamate is a two step process via N-formylmaleamate, catalyzed by two distinct enzymes, encoded by nicX and nicD, and not a single step as was assumed until then.

The pathway starts with two hydroxylation reactions. The first enzyme, nicotinate dehydrogenase (cytochrome), derives the oxygen from water, rather than molecular oxygen. The Pseudomonas enzyme is unusual in having three c-type cytochromes rather than FAD, which is the usual cofactor of enzymes in this family. The cytochromes enable the enzyme to interact directly with respiratory chain, most likely transferring the electrons to an oxygen-dependent terminal oxidase [PMID 13546162, 18678916, 19118407]. The second hydroxylation is catalyzed by 6-hydroxynicotinate 3-monooxygenase, a dioxygen-dependent enzyme.

The next reaction, catalyzed by the nicX-encoded 2,5-dihydroxypyridine dioxygenase, cleaves the ring structure. Following a deformylation to maleamate, a maleamate amidohydrolase enzyme catalyzes hydrolytic deamination, a step that liberates ammonium and enables nicotinate to serve as a sole nitrogen source for the organisms.

The final reaction of the pathway is isomerization to fumarate, a TCA cycle intermediate [PMID 13475371, 8840783].
